An enzyme

Name of this enzyme: Transferred to 7.2.2.15
EC 3.6.3.53
Class: Hydrolases > Acting on acid anhydrides > Acting on acid anhydrides to catalyse transmembrane movement of substances

Comment
Transferred entry: Ag+-exporting ATPase. Now EC 7.2.2.15, Ag+-exporting ATPase

History
EC 3.6.3.53 created 2000, deleted 2018
